MNXR156194: Energy transfer (Phycocyanin to allophycocyanin)

Reaction: Allocyanobilin (phycobilisome core) + Excited phycocyanin = Excited allocyanobilin (phycobilisome core) + (3Z)-Phycocyanobilin
Not balanced or not checked.
Compounds:
- Allocyanobilin (phycobilisome core) (MNXM1092553; biggM:allocy)
- Excited phycocyanin (MNXM1094003; biggM:phycy_exc)
- Excited allocyanobilin (phycobilisome core) (MNXM1092554; biggM:allocy_exc)
- (3Z)-Phycocyanobilin (MNXM1094002; biggM:phycy)

The same reaction in each source database:
- BiGG ETCPC (Energy transfer (Phycocyanin to allophycocyanin)): (3Z)-Phycocyanobilin + Excited allocyanobilin (phycobilisome core) = Excited phycocyanin + Allocyanobilin (phycobilisome core)
